EC 2.3.1.275: acyl phosphate:glycerol-3-phosphate acyltransferase

Reaction catalysed:
- an acyl phosphate + sn-glycerol 3-phosphate = a 1-acyl-sn-glycero-3-phosphate + phosphate
Other names: acyl-phosphate--glycerol-3-phosphate acyltransferase; acyl-PO4 G3P acyltransferase; G3P acyltransferase; glycerol-3-phosphate acyltransferase (acyl-phosphate transferring); GPAT; LPA synthase; lysophosphatidic acid synthase
Comments:
- The enzyme, found in bacteria, catalyzes a step in the most widely distributed bacterial pathway for the initiation of phospholipid formation.
- The enzyme is membrane-bound.
- Formerly EC 2.3.1.n3.
Class: Transferases (EC 2.-.-.-) > Acyltransferases (EC 2.3.-.-) > Transferring groups other than amino-acyl groups (EC 2.3.1.-)
Rhea reactions: an acyl phosphate + sn-glycerol 3-phosphate = a 1-acyl-sn-glycero-3-phosphate + phosphate (RHEA:34075)
Pathways recorded on its proteins:
- Lipid metabolism; phospholipid metabolism (461)

Swiss-Prot proteins (461 in 440 organisms):
- Acaryochloris marina (strain MBIC 11017): plsY (B0CCQ8)
- Acholeplasma laidlawii: plsY (Q8L3A1)
- Actinobacillus pleuropneumoniae serotype 3 (strain JL03): plsY (B0BQT0)
- Actinobacillus pleuropneumoniae serotype 5b (strain L20): plsY (A3N1Y9)
- Actinobacillus pleuropneumoniae serotype 7 (strain AP76): plsY (B3GYC1)
- Actinobacillus succinogenes (strain ATCC 55618 / DSM 22257 / CCUG 43843 / 130Z): plsY (A6VQI5)
- Aeromonas salmonicida (strain A449): plsY (A4SI95)
- Agrobacterium fabrum (strain C58 / ATCC 33970) (Agrobacterium tumefaciens (strain C58)): plsY (Q8UFU1)
- Albidiferax ferrireducens (strain ATCC BAA-621 / DSM 15236 / T118) (Rhodoferax ferrireducens): plsY (Q21UZ2)
- Aliarcobacter butzleri (strain RM4018) (Arcobacter butzleri): plsY (A8EWC8)
- Aliivibrio fischeri (strain ATCC 700601 / ES114) (Vibrio fischeri): plsY (Q5E2K3)
- Aliivibrio fischeri (strain MJ11) (Vibrio fischeri): plsY (B5FB81)
- Aliivibrio salmonicida (strain LFI1238) (Vibrio salmonicida (strain LFI1238)): plsY (B6EM14)
- Alkaliphilus metalliredigens (strain QYMF): plsY (A6TS38)
- Anaeromyxobacter dehalogenans (strain 2CP-C): plsY (Q2IH98)
- Anaeromyxobacter dehalogenans (strain ATCC BAA-258 / DSM 21875 / 2CP-1): plsY (B8JBQ8)
- Anaeromyxobacter sp. (strain Fw109-5): plsY (A7HIH5)
- Anaeromyxobacter sp. (strain K): plsY (B4UIV7)
- Anaplasma marginale (strain Florida): plsY (B9KH94)
- Anaplasma marginale (strain St. Maries): plsY (Q5P9D8)
- Anaplasma phagocytophilum (strain HZ): plsY (Q2GLU7)
- Aquifex aeolicus (strain VF5): plsY (O66905)
- Aromatoleum aromaticum (strain DSM 19018 / LMG 30748 / EbN1) (Azoarcus sp. (strain EbN1)): plsY (Q5P260)
- Aster yellows witches'-broom phytoplasma (strain AYWB): plsY (Q2NJF6)
- Azotobacter vinelandii (strain DJ / ATCC BAA-1303): plsY (C1DIY2)
- Bacillus anthracis: plsY1 (Q81QF8), plsY2 (Q81N43), plsY3 (Q81Y92)
- Bacillus cereus (strain ATCC 10987 / NRS 248): plsY1 (Q737Z5), plsY2 (Q733N4)
- Bacillus cereus (strain ATCC 14579 / DSM 31 / CCUG 7414 / JCM 2152 / NBRC 15305 / NCIMB 9373 / NCTC 2599 / NRRL B-3711): plsY1 (Q81DG8), plsY2 (Q812Z6)
- Bacillus cereus (strain G9842): plsY (B7IRQ1)
- Bacillus cereus (strain ZK / E33L): plsY1 (Q63BB0), plsY2 (Q637M1)
- Bacillus cytotoxicus (strain DSM 22905 / CIP 110041 / 391-98 / NVH 391-98): plsY (A7GQU4)
- Bacillus licheniformis (strain ATCC 14580 / DSM 13 / JCM 2505 / CCUG 7422 / NBRC 12200 / NCIMB 9375 / NCTC 10341 / NRRL NRS-1264 / Gibson 46): plsY (Q65J17)
- Bacillus subtilis (strain 168): plsY (Q45064)
- Bacillus thuringiensis subsp. konkukian (strain 97-27): plsY1 (Q6HIP2), plsY2 (Q6HFJ3)
- Bacillus velezensis (strain DSM 23117 / BGSC 10A6 / LMG 26770 / FZB42) (Bacillus amyloliquefaciens subsp. plantarum): plsY (A7Z575)
- Bartonella bacilliformis (strain ATCC 35685 / KC583 / Herrer 020/F12,63): plsY (A1UT26)
- Bartonella henselae (strain ATCC 49882 / DSM 28221 / CCUG 30454 / Houston 1) (Rochalimaea henselae): plsY (Q6G3F5)
- Bartonella quintana (strain Toulouse) (Rochalimaea quintana): plsY (Q6FZS3)
- Bartonella tribocorum (strain DSM 28219 / CCUG 45778 / CIP 105476 / IBS 506): plsY (A9IU40)
- Blochmanniella floridana: plsY (Q7VQQ8)
- Blochmanniella pennsylvanica (strain BPEN): plsY (Q493X7)
- Bordetella avium (strain 197N): plsY (Q2L004)
- Bordetella bronchiseptica (strain ATCC BAA-588 / NCTC 13252 / RB50) (Alcaligenes bronchisepticus): plsY (Q7WI35)
- Bordetella parapertussis (strain 12822 / ATCC BAA-587 / NCTC 13253): plsY (Q7W669)
- Bordetella pertussis (strain Tohama I / ATCC BAA-589 / NCTC 13251): plsY (Q7VXN3)
- Bordetella petrii (strain ATCC BAA-461 / DSM 12804 / CCUG 43448 / CIP 107267 / Se-1111R): plsY (A9IP09)
- Bradyrhizobium diazoefficiens (strain JCM 10833 / BCRC 13528 / IAM 13628 / NBRC 14792 / USDA 110): plsY (Q89K17)
- Bradyrhizobium sp. (strain BTAi1 / ATCC BAA-1182): plsY (A5EKR0)
- Bradyrhizobium sp. (strain ORS 278): plsY (A4YWG6)
- Brucella abortus (strain 2308): plsY (Q2YKM0)
- Brucella abortus (strain S19): plsY (B2SB55)
- Brucella abortus biovar 1 (strain 9-941): plsY (Q578A0)
- Brucella anthropi (strain ATCC 49188 / DSM 6882 / CCUG 24695 / JCM 21032 / LMG 3331 / NBRC 15819 / NCTC 12168 / Alc 37) (Ochrobactrum anthropi): plsY (A6X570)
- Brucella canis (strain ATCC 23365 / NCTC 10854 / RM-666): plsY (A9MBP1)
- Brucella melitensis biotype 1 (strain ATCC 23456 / CCUG 17765 / NCTC 10094 / 16M): plsY (Q8YC64)
- Brucella melitensis biotype 2 (strain ATCC 23457): plsY (C0RLC2)
- Brucella ovis (strain ATCC 25840 / 63/290 / NCTC 10512): plsY (A5VUT3)
- Brucella suis (strain ATCC 23445 / NCTC 10510): plsY (A9WYS0)
- Brucella suis biovar 1 (strain 1330): plsY (P59246)
- Burkholderia ambifaria (strain ATCC BAA-244 / DSM 16087 / CCUG 44356 / LMG 19182 / AMMD) (Burkholderia cepacia (strain AMMD)): plsY (Q0BCG3)
- Burkholderia ambifaria (strain MC40-6): plsY (B1YVE9)
- Burkholderia cenocepacia (strain ATCC BAA-245 / DSM 16553 / LMG 16656 / NCTC 13227 / J2315 / CF5610) (Burkholderia cepacia (strain J2315)): plsY (B4E9G9)
- Burkholderia cenocepacia (strain HI2424): plsY (A0K9X9)
- Burkholderia lata (strain ATCC 17760 / DSM 23089 / LMG 22485 / NCIMB 9086 / R18194 / 383): plsY (Q39DI4)
- Burkholderia mallei (strain ATCC 23344): plsY (Q62M79)
- Burkholderia multivorans (strain ATCC 17616 / 249): plsY (A9AGJ3)
- Burkholderia orbicola (strain AU 1054): plsY (Q1BU57)
- Burkholderia orbicola (strain MC0-3): plsY (B1JXG6)
- Burkholderia pseudomallei (strain 1710b): plsY (Q3JVC1)
- Burkholderia pseudomallei (strain K96243): plsY (Q63WM5)
- Burkholderia thailandensis (strain ATCC 700388 / DSM 13276 / CCUG 48851 / CIP 106301 / E264): plsY (Q2T0L4)
- Burkholderia vietnamiensis (strain G4 / LMG 22486) (Burkholderia cepacia (strain R1808)): plsY (A4JH88)
- Caldanaerobacter subterraneus subsp. tengcongensis (strain DSM 15242 / JCM 11007 / NBRC 100824 / MB4) (Thermoanaerobacter tengcongensis): plsY (Q8R9J2)
- Campylobacter concisus (strain 13826): plsY (A7ZBZ7)
- Campylobacter jejuni (strain RM1221): plsY (Q5HWB0)
- Campylobacter jejuni subsp. doylei (strain ATCC BAA-1458 / RM4099 / 269.97): plsY (A7H515)
- Campylobacter jejuni subsp. jejuni serotype O:2 (strain ATCC 700819 / NCTC 11168): plsY (Q9PIE4)
- Campylobacter jejuni subsp. jejuni serotype O:23/36 (strain 81-176): plsY (A1VY78)
- Campylobacter jejuni subsp. jejuni serotype O:6 (strain 81116 / NCTC 11828): plsY (A8FKE6)
- Campylobacter lari (strain RM2100 / D67 / ATCC BAA-1060): plsY (B9KEQ5)
- Carboxydothermus hydrogenoformans (strain ATCC BAA-161 / DSM 6008 / Z-2901): plsY (Q3AAU7)
- Caulobacter vibrioides (strain ATCC 19089 / CIP 103742 / CB 15) (Caulobacter crescentus): plsY (Q9A5K1)
- Caulobacter vibrioides (strain NA1000 / CB15N) (Caulobacter crescentus): plsY (B8GZK4)
- Cereibacter sphaeroides (strain ATCC 17023 / DSM 158 / JCM 6121 / CCUG 31486 / LMG 2827 / NBRC 12203 / NCIMB 8253 / ATH 2.4.1.) (Rhodobacter sphaeroides): plsY (Q3IZ47)
- Cereibacter sphaeroides (strain ATCC 17025 / ATH 2.4.3) (Rhodobacter sphaeroides): plsY (A4WP17)
- Cereibacter sphaeroides (strain ATCC 17029 / ATH 2.4.9) (Rhodobacter sphaeroides): plsY (A3PN50)
- Cereibacter sphaeroides (strain KD131 / KCTC 12085) (Rhodobacter sphaeroides): plsY (B9KNF0)
- Chlorobaculum parvum (strain DSM 263 / NCIMB 8327) (Chlorobium vibrioforme subsp. thiosulfatophilum): plsY (B3QLQ4)
- Chlorobaculum tepidum (strain ATCC 49652 / DSM 12025 / NBRC 103806 / TLS) (Chlorobium tepidum): plsY (Q8KG75)
- Chlorobium chlorochromatii (strain CaD3): plsY (Q3AP02)
- Chlorobium limicola (strain DSM 245 / NBRC 103803 / 6330): plsY (B3EI29)
- Chlorobium luteolum (strain DSM 273 / BCRC 81028 / 2530) (Pelodictyon luteolum): plsY (Q3B181)
- Chlorobium phaeobacteroides (strain BS1): plsY (B3EPU8)
- Chlorobium phaeobacteroides (strain DSM 266 / SMG 266 / 2430): plsY (A1BJJ2)
- Chlorobium phaeovibrioides (strain DSM 265 / 1930) (Prosthecochloris vibrioformis (strain DSM 265)): plsY (A4SGV1)
- Chromobacterium violaceum (strain ATCC 12472 / DSM 30191 / JCM 1249 / CCUG 213 / NBRC 12614 / NCIMB 9131 / NCTC 9757 / MK): plsY (Q7NRU2)
- Chromohalobacter israelensis (strain ATCC BAA-138 / DSM 3043 / CIP 106854 / NCIMB 13768 / 1H11) (Chromohalobacter salexigens): plsY (Q1QYX9)
- Citrobacter koseri (strain ATCC BAA-895 / CDC 4225-83 / SGSC4696): plsY (A8APU2)
- Clostridioides difficile (strain 630) (Peptoclostridium difficile): plsY (Q182W4)
- Clostridium acetobutylicum (strain ATCC 824 / DSM 792 / JCM 1419 / IAM 19013 / LMG 5710 / NBRC 13948 / NRRL B-527 / VKM B-1787 / 2291 / W): plsY (Q97G69)
- Colwellia psychrerythraea (strain 34H / ATCC BAA-681) (Vibrio psychroerythus): plsY (Q47W34)
- Coxiella burnetii (strain CbuG_Q212) (Coxiella burnetii (strain Q212)): plsY (B6IZN9)
- Coxiella burnetii (strain CbuK_Q154) (Coxiella burnetii (strain Q154)): plsY (B6J7P8)
- Coxiella burnetii (strain Dugway 5J108-111): plsY (A9KFT7)
- Coxiella burnetii (strain RSA 331 / Henzerling II): plsY (A9NDU9)
- Coxiella burnetii (strain RSA 493 / Nine Mile phase I): plsY (Q83C89)
- Crocosphaera subtropica (strain ATCC 51142 / BH68) (Cyanothece sp. (strain ATCC 51142)): plsY (B1X0W5)
- Cronobacter sakazakii (strain ATCC BAA-894) (Enterobacter sakazakii): plsY (A7MJT5)
- Cupriavidus metallidurans (strain ATCC 43123 / DSM 2839 / NBRC 102507 / CH34) (Ralstonia metallidurans): plsY (Q1LR23)
- Cupriavidus necator (strain ATCC 17699 / DSM 428 / KCTC 22496 / NCIMB 10442 / H16 / Stanier 337) (Ralstonia eutropha): plsY (Q0KE35)
- Cupriavidus pinatubonensis (strain JMP 134 / LMG 1197) (Cupriavidus necator (strain JMP 134)): plsY (Q475H6)
- Cupriavidus taiwanensis (strain DSM 17343 / BCRC 17206 / CCUG 44338 / CIP 107171 / LMG 19424 / R1) (Ralstonia taiwanensis (strain LMG 19424)): plsY (B3R0V4)
- Dechloromonas aromatica (strain RCB): plsY (Q47IP1)
- Dehalococcoides mccartyi (strain ATCC BAA-2266 / KCTC 15142 / 195) (Dehalococcoides ethenogenes (strain 195)): plsY1 (Q3ZAI6), plsY2 (Q3Z7W1), plsY3 (Q3Z6P4), plsY4 (Q3Z6K1), plsY5 (Q3Z643)
- Dehalococcoides mccartyi (strain CBDB1): plsY1 (Q3ZWB4), plsY2 (Q3ZXW1), plsY3 (Q3ZYV4), plsY4 (Q3ZW79)
- Deinococcus geothermalis (strain DSM 11300 / CIP 105573 / AG-3a): plsY (Q1IXF1)
- Deinococcus radiodurans (strain ATCC 13939 / DSM 20539 / JCM 16871 / CCUG 27074 / LMG 4051 / NBRC 15346 / NCIMB 9279 / VKM B-1422 / R1): plsY1 (Q9RSV1), plsY2 (Q9RS57)
- Desulfitobacterium hafniense (strain Y51): plsY1 (Q24Y16), plsY2 (Q24VA3)
- Desulforamulus reducens (strain ATCC BAA-1160 / DSM 100696 / MI-1) (Desulfotomaculum reducens): plsY (A4J3P2)
- Desulforudis audaxviator (strain MP104C): plsY (B1I461)
- Desulfotalea psychrophila (strain LSv54 / DSM 12343): plsY (Q6AQV6)
- Desulfovibrio desulfuricans (strain ATCC 27774 / DSM 6949 / MB): plsY (B8J229)
- Dinoroseobacter shibae (strain DSM 16493 / NCIMB 14021 / DFL 12): plsY (A8LL79)
- Edwardsiella ictaluri (strain 93-146): plsY (C5BHG2)
- Ehrlichia canis (strain Jake): plsY (Q3YT97)
- Ehrlichia chaffeensis (strain ATCC CRL-10679 / Arkansas): plsY (Q2GI73)
- Ehrlichia ruminantium (strain Gardel): plsY (Q5FF11)
- Ehrlichia ruminantium (strain Welgevonden): plsY (Q5HCG2)
- Ehrlichia sennetsu (strain ATCC VR-367 / Miyayama) (Neorickettsia sennetsu): plsY (Q2GD32)
- Endomicrobium trichonymphae: plsY (B1GZE4)
- Enterobacter sp. (strain 638): plsY (A4WEJ1)
- Enterococcus faecalis (strain ATCC 700802 / V583): plsY (Q834K7)
- Erwinia tasmaniensis (strain DSM 17950 / CFBP 7177 / CIP 109463 / NCPPB 4357 / Et1/99): plsY (B2VGJ1)
- Erythrobacter litoralis (strain HTCC2594): plsY (Q2NB90)
- Exiguobacterium artemiae (strain DSM 17290 / CCUG 55495 / CIP 109462 / JCM 13490 / 255-15) (Exiguobacterium sibiricum): plsY (B1YEC6)
- Finegoldia magna (strain ATCC 29328 / DSM 20472 / WAL 2508) (Peptostreptococcus magnus): plsY (B0S1N1)
- Francisella philomiragia subsp. philomiragia (strain ATCC 25017 / CCUG 19701 / FSC 153 / O#319-036): plsY (B0TYY2)
- Francisella tularensis subsp. holarctica (strain FTNF002-00 / FTA): plsY (A7NBL2)
- Francisella tularensis subsp. holarctica (strain LVS): plsY (Q2A3Z1)
- Francisella tularensis subsp. holarctica (strain OSU18): plsY (Q0BMC8)
- Francisella tularensis subsp. mediasiatica (strain FSC147): plsY (B2SDD0)
- Francisella tularensis subsp. novicida (strain ATCC 15482 / CCUG 33449 / U112): plsY (A0Q6X6)
- Francisella tularensis subsp. tularensis (strain FSC 198): plsY (Q14H98)
- Francisella tularensis subsp. tularensis (strain SCHU S4 / Schu 4): plsY (Q5NFU6)
- Fusobacterium nucleatum subsp. nucleatum (strain ATCC 25586 / DSM 15643 / BCRC 10681 / CIP 101130 / JCM 8532 / KCTC 2640 / LMG 13131 / VPI 4355): plsY (Q8RFY9)
- Geobacillus kaustophilus (strain HTA426): plsY (Q5KZ35)
- Geobacillus sp. (strain WCH70): plsY (C5DAS3)
- Geobacter metallireducens (strain ATCC 53774 / DSM 7210 / GS-15): plsY (Q39R89)
- Geobacter sulfurreducens (strain ATCC 51573 / DSM 12127 / PCA): plsY (P60926)
- Geotalea daltonii (strain DSM 22248 / JCM 15807 / FRC-32) (Geobacter daltonii): plsY (B9M1A8)
- Gillisella ampelina (strain ATCC BAA-846 / DSM 112012 / S4) (Agrobacterium vitis): plsY (B9JVI2)
- Glaesserella parasuis serovar 5 (strain SH0165) (Haemophilus parasuis): plsY (B8F6X1)
- Gloeobacter violaceus (strain ATCC 29082 / PCC 7421): plsY (Q7NMV2)
- Gluconobacter oxydans (strain 621H) (Gluconobacter suboxydans): plsY (Q5FRH0)
- Granulibacter bethesdensis (strain ATCC BAA-1260 / CGDNIH1): plsY (Q0BTZ8)
- Haemophilus ducreyi (strain 35000HP / ATCC 700724): plsY (Q7VMJ8)
- Haemophilus influenzae (strain 86-028NP): plsY (Q4QNS2)
- Haemophilus influenzae (strain ATCC 51907 / DSM 11121 / KW20 / Rd): plsY (P44603)
- Haemophilus influenzae (strain PittEE): plsY (A5UAM4)
- Haemophilus influenzae (strain PittGG): plsY (A5UG86)
- Hahella chejuensis (strain KCTC 2396): plsY (Q2S8V8)
- Halalkalibacterium halodurans (strain ATCC BAA-125 / DSM 18197 / FERM 7344 / JCM 9153 / C-125) (Bacillus halodurans): plsY (Q9KCD3)
- Halorhodospira halophila (strain DSM 244 / SL1) (Ectothiorhodospira halophila (strain DSM 244 / SL1)): plsY (A1WZI0)
- Helicobacter acinonychis (strain Sheeba): plsY (Q17ZJ0)
- Helicobacter hepaticus (strain ATCC 51449 / 3B1): plsY (Q7VHP1)
- Helicobacter pylori (strain ATCC 700392 / 26695) (Campylobacter pylori): plsY (O26039)
- Helicobacter pylori (strain HPAG1): plsY (Q1CRF2)
- Helicobacter pylori (strain J99 / ATCC 700824) (Campylobacter pylori J99): plsY (Q9ZJB1)
- Herminiimonas arsenicoxydans: plsY (A4G2A5)
- Histophilus somni (strain 129Pt) (Haemophilus somnus): plsY (Q0I4T6)
- Hydrogenobaculum sp. (strain Y04AAS1): plsY (B4U9R1)
- Hydrogenovibrio crunogenus (strain DSM 25203 / XCL-2) (Thiomicrospira crunogena): plsY (Q31EM0)
- Hyphomonas neptunium (strain ATCC 15444): plsY (Q0C099)
- Idiomarina loihiensis (strain ATCC BAA-735 / DSM 15497 / L2-TR): plsY (Q5QY47)
- Jannaschia sp. (strain CCS1): plsY (Q28KD9)
- Janthinobacterium sp. (strain Marseille) (Minibacterium massiliensis): plsY (A6SV70)
- Klebsiella pneumoniae subsp. pneumoniae (strain ATCC 700721 / MGH 78578): plsY (A6TE38)
- Klebsiella variicola (strain 342) (Klebsiella pneumoniae): plsY (B5XU32)
- Koribacter versatilis (strain Ellin345): plsY (Q1IPR1)
- Kosmotoga olearia (strain ATCC BAA-1733 / DSM 21960 / TBF 19.5.1): plsY (C5CIV2)
- Lacticaseibacillus casei (strain BL23) (Lactobacillus casei): plsY (B3WEB1)
- Lacticaseibacillus paracasei (strain ATCC 334 / BCRC 17002 / CCUG 31169 / CIP 107868 / KCTC 3260 / NRRL B-441) (Lactobacillus paracasei): plsY (Q039D7)
- Lactiplantibacillus plantarum (strain ATCC BAA-793 / NCIMB 8826 / WCFS1) (Lactobacillus plantarum): plsY (Q88W28)
- Lactobacillus acidophilus (strain ATCC 700396 / NCK56 / N2 / NCFM): plsY1 (Q5FMI9), plsY2 (Q5FK09)
- Lactobacillus johnsonii (strain CNCM I-12250 / La1 / NCC 533): plsY1 (P60927), plsY2 (P60928)
- Lactococcus lactis subsp. cremoris (strain MG1363): plsY (A2RLE8)
- Lactococcus lactis subsp. cremoris (strain SK11): plsY (Q02ZM1)
- Lactococcus lactis subsp. lactis (strain IL1403) (Streptococcus lactis): plsY (Q9CGW4)
- Laribacter hongkongensis (strain HLHK9): plsY (C1DCY1)
- Latilactobacillus sakei subsp. sakei (strain 23K) (Lactobacillus sakei subsp. sakei): plsY (Q38X02)
- Lawsonia intracellularis (strain PHE/MN1-00): plsY (Q1MRX2)
- Legionella pneumophila (strain Corby): plsY (A5IEF8)
- Legionella pneumophila (strain Lens): plsY (Q5WU90)
- Legionella pneumophila (strain Paris): plsY (Q5X2T2)
- Legionella pneumophila subsp. pneumophila (strain Philadelphia 1 / ATCC 33152 / DSM 7513): plsY (Q5ZT09)
- Leptospira borgpetersenii serovar Hardjo-bovis (strain JB197): plsY (Q04TV3)
- Leptospira borgpetersenii serovar Hardjo-bovis (strain L550): plsY (Q04ZS2)
- Leptospira interrogans serogroup Icterohaemorrhagiae serovar Lai (strain 56601): plsY (P59247)
- Leptospira interrogans serogroup Icterohaemorrhagiae serovar copenhageni (strain Fiocruz L1-130): plsY (Q72PQ2)
- Levilactobacillus brevis (strain ATCC 367 / BCRC 12310 / CIP 105137 / JCM 1170 / LMG 11437 / NCIMB 947 / NCTC 947) (Lactobacillus brevis): plsY (Q03S76)
- Ligilactobacillus salivarius (strain UCC118) (Lactobacillus salivarius): plsY (Q1WTS7)
- Limosilactobacillus reuteri (strain DSM 20016) (Lactobacillus reuteri): plsY (A5VJM1)
- Limosilactobacillus reuteri subsp. reuteri (strain JCM 1112) (Lactobacillus reuteri): plsY (B2G735)
- Listeria innocua serovar 6a (strain ATCC BAA-680 / CLIP 11262): plsY (Q92C68)
- Listeria monocytogenes serotype 4a (strain HCC23): plsY (B8DG47)
- Listeria monocytogenes serotype 4b (strain CLIP80459): plsY (C1L2J2)
- Listeria monocytogenes serotype 4b (strain F2365): plsY (Q720D7)
- Listeria monocytogenes serovar 1/2a (strain ATCC BAA-679 / EGD-e): plsY (Q8Y7J3)
- Listeria welshimeri serovar 6b (strain ATCC 35897 / DSM 20650 / CCUG 15529 / CIP 8149 / NCTC 11857 / SLCC 5334 / V8): plsY (A0AI87)
- Macrococcoides caseolyticum (strain JCSC5402) (Macrococcus caseolyticus): plsY (B9EBV6)
- Malacoplasma penetrans (strain HF-2) (Mycoplasma penetrans): plsY (P59248)
- Mannheimia succiniciproducens (strain KCTC 0769BP / MBEL55E): plsY (Q65RI0)
- Maricaulis maris (strain MCS10) (Caulobacter maris): plsY (Q0ANY0)
- Maridesulfovibrio salexigens (strain ATCC 14822 / DSM 2638 / NCIMB 8403 / VKM B-1763) (Desulfovibrio salexigens): plsY (C6BRS7)
- Mesoplasma florum (strain ATCC 33453 / NBRC 100688 / NCTC 11704 / L1) (Acholeplasma florum): plsY (Q6F1C9)
- Mesorhizobium japonicum (strain LMG 29417 / CECT 9101 / MAFF 303099) (Mesorhizobium loti (strain MAFF 303099)): plsY (Q98M84)
- Methylobacillus flagellatus (strain ATCC 51484 / DSM 6875 / VKM B-1610 / KT): plsY (Q1GYU3)
- Methylococcus capsulatus (strain ATCC 33009 / NCIMB 11132 / Bath): plsY (Q602S2)
- Methylorubrum extorquens (strain CM4 / NCIMB 13688) (Methylobacterium extorquens): plsY (B7KWA0)
- Methylorubrum extorquens (strain PA1) (Methylobacterium extorquens): plsY (A9W739)
- Methylorubrum populi (strain ATCC BAA-705 / NCIMB 13946 / BJ001) (Methylobacterium populi): plsY (B1ZLL2)
- Moorella thermoacetica (strain ATCC 39073 / JCM 9320): plsY1 (Q2RJ58), plsY2 (Q2RIV5)
- Mycoplasma capricolum subsp. capricolum (strain California kid / ATCC 27343 / NCTC 10154): plsY (Q2SSZ9)
- Mycoplasma mobile (strain ATCC 43663 / 163K / NCTC 11711) (Mesomycoplasma mobile): plsY (Q6KIH2)
- Mycoplasma mycoides subsp. mycoides SC (strain CCUG 32753 / NCTC 10114 / PG1): plsY (Q6MUC0)
- Mycoplasmoides gallisepticum (strain R(low / passage 15 / clone 2)) (Mycoplasma gallisepticum): plsY (Q7NB93)
- Mycoplasmoides genitalium (strain ATCC 33530 / DSM 19775 / NCTC 10195 / G37) (Mycoplasma genitalium): plsY (P47489)
- Mycoplasmoides pneumoniae (strain ATCC 29342 / M129 / Subtype 1) (Mycoplasma pneumoniae): plsY (P75428)
- Mycoplasmopsis agalactiae (strain NCTC 10123 / CIP 59.7 / PG2) (Mycoplasma agalactiae): plsY (A5IYF1)
- Mycoplasmopsis pulmonis (strain UAB CTIP) (Mycoplasma pulmonis): plsY (Q98QR6)
- Mycoplasmopsis synoviae (strain 53) (Mycoplasma synoviae): plsY (Q4A729)
- Myxococcus xanthus (strain DK1622): plsY (Q1DCA9)
- Neisseria gonorrhoeae (strain ATCC 700825 / FA 1090): plsY (Q5F8C7)
- Neisseria gonorrhoeae (strain NCCP11945): plsY (B4RLD8)
- Neisseria meningitidis serogroup A / serotype 4A (strain DSM 15465 / Z2491): plsY (Q9JUL4)
- Neisseria meningitidis serogroup B (strain ATCC BAA-335 / MC58): plsY (Q9JZG9)
- Neisseria meningitidis serogroup C (strain 053442): plsY (A9LYY1)
- Neisseria meningitidis serogroup C / serotype 2a (strain ATCC 700532 / DSM 15464 / FAM18): plsY (A1KTU8)
- Nitratidesulfovibrio vulgaris (strain ATCC 29579 / DSM 644 / CCUG 34227 / NCIMB 8303 / VKM B-1760 / Hildenborough) (Desulfovibrio vulgaris): plsY (Q726E5)
- Nitratiruptor sp. (strain SB155-2): plsY (A6Q218)
- Nitrobacter hamburgensis (strain DSM 10229 / NCIMB 13809 / X14): plsY (Q1QL21)
- Nitrobacter winogradskyi (strain ATCC 25391 / DSM 10237 / CIP 104748 / NCIMB 11846 / Nb-255): plsY (Q3SR23)
- Nitrosococcus oceani (strain ATCC 19707 / BCRC 17464 / JCM 30415 / NCIMB 11848 / C-107): plsY (Q3JF14)
- Nitrosomonas europaea (strain ATCC 19718 / CIP 103999 / KCTC 2705 / NBRC 14298): plsY (Q82XN3)
- Nitrosomonas eutropha (strain DSM 101675 / C91 / Nm57): plsY (Q0AJ92)
- Nitrosospira multiformis (strain ATCC 25196 / NCIMB 11849 / C 71): plsY (Q2Y7B5)
- Nostoc sp. (strain PCC 7120 / SAG 25.82 / UTEX 2576): plsY (Q8YZG8)
- Novosphingobium aromaticivorans (strain ATCC 700278 / DSM 12444 / CCUG 56034 / CIP 105152 / NBRC 16084 / F199): plsY (Q2G7D3)
- Oceanobacillus iheyensis (strain DSM 14371 / CIP 107618 / JCM 11309 / KCTC 3954 / HTE831): plsY1 (P59249), plsY2 (P59250)
- Oleidesulfovibrio alaskensis (strain ATCC BAA-1058 / DSM 17464 / G20) (Desulfovibrio alaskensis): plsY (Q317C3)
- Onion yellows phytoplasma (strain OY-M): plsY (P60823)
- Paraburkholderia phymatum (strain DSM 17167 / CIP 108236 / LMG 21445 / STM815) (Burkholderia phymatum): plsY (B2JDU2)
- Paraburkholderia phytofirmans (strain DSM 17436 / LMG 22146 / PsJN) (Burkholderia phytofirmans): plsY (B2SY66)
- Paraburkholderia xenovorans (strain LB400): plsY (Q13UQ8)
- Paramagnetospirillum magneticum (strain ATCC 700264 / AMB-1) (Magnetospirillum magneticum): plsY (Q2W158)
- Parasynechococcus marenigrum (strain WH8102): plsY (Q7U8N7)
- Pasteurella multocida (strain Pm70): plsY (Q9CKC7)
- Pectobacterium atrosepticum (strain SCRI 1043 / ATCC BAA-672) (Erwinia carotovora subsp. atroseptica): plsY (Q6D157)
- Pectobacterium carotovorum subsp. carotovorum (strain PC1): plsY (C6DDM0)
- Pelagibacter ubique (strain HTCC1062): plsY (Q4FLQ2)
- Pelodictyon phaeoclathratiforme (strain DSM 5477 / BU-1): plsY (B4SGX7)
- Photobacterium profundum (strain SS9): plsY (Q6LV09)
- Photorhabdus laumondii subsp. laumondii (strain DSM 15139 / CIP 105565 / TT01) (Photorhabdus luminescens subsp. laumondii): plsY (Q7N0B7)
- Phytoplasma australiense: plsY (B1V9H9)
- Prochlorococcus marinus (strain AS9601): plsY (A2BSP9)
- Prochlorococcus marinus (strain MIT 9211): plsY (A9BBV0)
- Prochlorococcus marinus (strain MIT 9215): plsY (A8G6D8)
- Prochlorococcus marinus (strain MIT 9301): plsY (A3PEG1)
- Prochlorococcus marinus (strain MIT 9312): plsY (Q319G0)
- Prochlorococcus marinus (strain MIT 9313): plsY (Q7V5Y3)
- Prochlorococcus marinus (strain MIT 9515): plsY (A2BY34)
- Prochlorococcus marinus (strain NATL1A): plsY (A2C4A0)
- Prochlorococcus marinus (strain NATL2A): plsY (Q46JD9)
- Prochlorococcus marinus (strain SARG / CCMP1375 / SS120): plsY (Q7VAP9)
- Prochlorococcus marinus subsp. pastoris (strain CCMP1986 / NIES-2087 / MED4): plsY (Q7V0D9)
- Prosthecochloris aestuarii (strain DSM 271 / SK 413): plsY (B4S675)
- Proteus mirabilis (strain HI4320): plsY (B4EW52)
- Pseudoalteromonas atlantica (strain T6c / ATCC BAA-1087): plsY (Q15X19)
- Pseudoalteromonas translucida (strain TAC 125): plsY (Q3IHX2)
- Pseudomonas aeruginosa (strain ATCC 15692 / DSM 22644 / CIP 104116 / JCM 14847 / LMG 12228 / 1C / PRS 101 / PAO1): plsY (Q9I5V6)
- Pseudomonas aeruginosa (strain LESB58): plsY (B7V4G7)
- Pseudomonas aeruginosa (strain UCBPP-PA14): plsY (Q02TI2)
- Pseudomonas entomophila (strain DSM 28517 / CCUG 61470 / CECT 7985 / L48): plsY (Q1IG30)
- Pseudomonas fluorescens (strain ATCC BAA-477 / NRRL B-23932 / Pf-5): plsY (Q4K4W5)
- Pseudomonas fluorescens (strain Pf0-1): plsY (Q3K5S2)
- Pseudomonas fluorescens (strain SBW25): plsY (C3K337)
- Pseudomonas paraeruginosa (strain DSM 24068 / PA7) (Pseudomonas aeruginosa (strain PA7)): plsY (A6UZ84)
- Pseudomonas putida (strain ATCC 47054 / DSM 6125 / CFBP 8728 / NCIMB 11950 / KT2440): plsY (Q88QU5)
- Pseudomonas putida (strain ATCC 700007 / DSM 6899 / JCM 31910 / BCRC 17059 / LMG 24140 / F1): plsY (A5VXI5)
- Pseudomonas putida (strain GB-1): plsY (B0KJ83)
- Pseudomonas putida (strain W619): plsY (B1JDY4)
- Pseudomonas savastanoi pv. phaseolicola (strain 1448A / Race 6) (Pseudomonas syringae pv. phaseolicola (strain 1448A / Race 6)): plsY (Q48NU7)
- Pseudomonas syringae pv. syringae (strain B728a): plsY (Q4ZMF5)
- Pseudomonas syringae pv. tomato (strain ATCC BAA-871 / DC3000): plsY (Q88A56)
- Pseudothermotoga lettingae (strain ATCC BAA-301 / DSM 14385 / NBRC 107922 / TMO) (Thermotoga lettingae): plsY (A8F7S3)
- Ralstonia nicotianae (strain ATCC BAA-1114 / GMI1000) (Ralstonia solanacearum): plsY (Q8XWC8)
- Ralstonia pickettii (strain 12J): plsY (B2UB97)
- Rhizobium etli (strain ATCC 51251 / DSM 11541 / JCM 21823 / NBRC 15573 / CFN 42): plsY (Q2K9P7)
- Rhizobium etli (strain CIAT 652): plsY (B3PW35)
- Rhizobium johnstonii (strain DSM 114642 / LMG 32736 / 3841) (Rhizobium leguminosarum bv. viciae): plsY1 (Q1MIH8), plsY2 (Q1MGK1)
- Rhizobium meliloti (strain 1021) (Ensifer meliloti) (Sinorhizobium meliloti): plsY (Q92QL7)
- Rhodopseudomonas palustris (strain ATCC BAA-98 / CGA009): plsY (P60929)
- Rhodopseudomonas palustris (strain BisB18): plsY (Q215Y7)
- Rhodopseudomonas palustris (strain BisB5): plsY (Q135I3)
- Rhodopseudomonas palustris (strain HaA2): plsY (Q2IXD3)
- Rhodopseudomonas palustris (strain TIE-1): plsY (B3Q9X6)
- Rhodospirillum rubrum (strain ATCC 11170 / ATH 1.1.1 / DSM 467 / LMG 4362 / NCIMB 8255 / S1): plsY (Q2RPF8)
- Rippkaea orientalis (strain PCC 8801 / RF-1) (Cyanothece sp. (strain PCC 8801)): plsY (B7JUX4)
- Roseiflexus sp. (strain RS-1): plsY (A5UZW0)
- Roseobacter denitrificans (strain ATCC 33942 / OCh 114) (Erythrobacter sp. (strain OCh 114)) (Roseobacter denitrificans): plsY (Q163C2)
- Rubrobacter xylanophilus (strain DSM 9941 / JCM 11954 / NBRC 16129 / PRD-1): plsY (Q1AU71)
- Ruegeria pomeroyi (strain ATCC 700808 / DSM 15171 / DSS-3) (Silicibacter pomeroyi): plsY (Q5LX62)
- Ruegeria sp. (strain TM1040) (Silicibacter sp.): plsY (Q1GMR9)
- Ruthia magnifica subsp. Calyptogena magnifica: plsY (A1AXL0)
- Salinibacter ruber (strain DSM 13855 / M31): plsY (Q2S2H7)
- Serratia proteamaculans (strain 568): plsY (A8GJV0)
- Shewanella baltica (strain OS155 / ATCC BAA-1091): plsY (A3D1Q5)
- Shewanella baltica (strain OS185): plsY (A6WKK5)
- Shewanella baltica (strain OS195): plsY (A9L5I4)
- Shewanella baltica (strain OS223): plsY (B8EBV4)
- Shewanella denitrificans (strain OS217 / ATCC BAA-1090 / DSM 15013): plsY (Q12KB8)
- Shewanella halifaxensis (strain HAW-EB4): plsY (B0TIN9)
- Shewanella loihica (strain ATCC BAA-1088 / PV-4): plsY (A3QBM4)
- Shewanella oneidensis (strain ATCC 700550 / JCM 31522 / CIP 106686 / LMG 19005 / NCIMB 14063 / MR-1): plsY (P59251)
- Shewanella putrefaciens (strain CN-32 / ATCC BAA-453): plsY (A4Y4F4)
- Shewanella sediminis (strain HAW-EB3): plsY (A8FS65)
- Shewanella sp. (strain ANA-3): plsY (A0KZT7)
- Shewanella sp. (strain MR-4): plsY (Q0HG43)
- Shewanella sp. (strain MR-7): plsY (Q0HSD6)
- Shewanella sp. (strain W3-18-1): plsY (A1RMH7)
- Shewanella woodyi (strain ATCC 51908 / MS32): plsY (B1KHE3)
- Shouchella clausii (strain KSM-K16) (Alkalihalobacillus clausii): plsY (Q5WGU3)
- Sinorhizobium fredii (strain NBRC 101917 / NGR234): plsY (C3MA95)
- Sinorhizobium medicae (strain WSM419) (Ensifer medicae): plsY (A6U809)
- Sodalis glossinidius (strain morsitans): plsY (Q2NWE5)
- Solidesulfovibrio magneticus (strain ATCC 700980 / DSM 13731 / RS-1) (Desulfovibrio magneticus): plsY (C4XH52)
- Staphylococcus aureus (strain COL): plsY (Q5HG66)
- Staphylococcus aureus (strain JH1): plsY (A6U1H4)
- Staphylococcus aureus (strain JH9): plsY (A5ISN6)
- Staphylococcus aureus (strain MRSA252): plsY (Q6GH52)
- Staphylococcus aureus (strain MSSA476): plsY (Q6G9K6)
- Staphylococcus aureus (strain MW2): plsY (P67165)
- Staphylococcus aureus (strain Mu3 / ATCC 700698): plsY (A7X211)
- Staphylococcus aureus (strain Mu50 / ATCC 700699): plsY (P67163)
- Staphylococcus aureus (strain N315): plsY (P67164)
- Staphylococcus aureus (strain NCTC 8325 / PS 47): plsY (Q2FYS6)
- Staphylococcus aureus (strain Newman): plsY (A6QGQ6)
- Staphylococcus aureus (strain USA300 / TCH1516): plsY (A8Z223)
- Staphylococcus aureus (strain USA300): plsY (Q2FH82)
- Staphylococcus aureus (strain bovine RF122 / ET3-1): plsY (Q2YXW4)
- Staphylococcus carnosus (strain TM300): plsY (B9DP57)
- Staphylococcus epidermidis (strain ATCC 12228 / FDA PCI 1200): plsY (P59253)
- Staphylococcus epidermidis (strain ATCC 35984 / DSM 28319 / BCRC 17069 / CCUG 31568 / BM 3577 / RP62A): plsY (Q5HPI7)
- Staphylococcus haemolyticus (strain JCSC1435): plsY (Q4L661)
- Staphylococcus saprophyticus subsp. saprophyticus (strain ATCC 15305 / DSM 20229 / NCIMB 8711 / NCTC 7292 / S-41): plsY (Q49XE7)
- Streptococcus agalactiae serotype III (strain NEM316): plsY (P67166)
- Streptococcus agalactiae serotype Ia (strain ATCC 27591 / A909 / CDC SS700): plsY (Q3K0U5)
- Streptococcus agalactiae serotype V (strain ATCC BAA-611 / 2603 V/R): plsY (P67167)
- Streptococcus equi subsp. equi (strain 4047): plsY (C0M7J7)
- Streptococcus equi subsp. zooepidemicus (strain H70): plsY (C0ME59)
- Streptococcus equi subsp. zooepidemicus (strain MGCS10565): plsY (B4U3D2)
- Streptococcus gordonii (strain Challis / ATCC 35105 / BCRC 15272 / CH1 / DL1 / V288): plsY (Q9X972)
- Streptococcus mutans serotype c (strain ATCC 700610 / UA159): plsY (P59255)
- Streptococcus pneumoniae (strain 70585): plsY (C1C6I5)
- Streptococcus pneumoniae (strain ATCC 700669 / Spain 23F-1): plsY (B8ZNQ1)
- Streptococcus pneumoniae (strain ATCC BAA-255 / R6): plsY (P0A4Q0)
- Streptococcus pneumoniae (strain CGSP14): plsY (B2INX0)
- Streptococcus pneumoniae (strain Hungary19A-6): plsY (B1IB20)
- Streptococcus pneumoniae (strain JJA): plsY (C1CDJ9)
- Streptococcus pneumoniae (strain P1031): plsY (C1CJU2)
- Streptococcus pneumoniae (strain Taiwan19F-14): plsY (C1CS41)
- Streptococcus pneumoniae serotype 19F (strain G54): plsY (B5E3M4)
- Streptococcus pneumoniae serotype 2 (strain D39 / NCTC 7466): plsY (Q04L63)
- Streptococcus pneumoniae serotype 4 (strain ATCC BAA-334 / TIGR4): plsY (P0A4P9)
- Streptococcus pyogenes serotype M1: plsY (P67168)
- Streptococcus pyogenes serotype M12 (strain MGAS2096): plsY (Q1JC74)
- Streptococcus pyogenes serotype M12 (strain MGAS9429): plsY (Q1JM58)
- Streptococcus pyogenes serotype M18 (strain MGAS8232): plsY (P67170)
- Streptococcus pyogenes serotype M2 (strain MGAS10270): plsY (Q1JHA3)
- Streptococcus pyogenes serotype M28 (strain MGAS6180): plsY (Q48U03)
- Streptococcus pyogenes serotype M3 (strain ATCC BAA-595 / MGAS315): plsY (P0DD10)
- Streptococcus pyogenes serotype M3 (strain SSI-1): plsY (P0DD11)
- Streptococcus pyogenes serotype M4 (strain MGAS10750): plsY (Q1J722)
- Streptococcus pyogenes serotype M49 (strain NZ131): plsY (B5XL22)
- Streptococcus pyogenes serotype M5 (strain Manfredo): plsY (A2REZ8)
- Streptococcus pyogenes serotype M6 (strain ATCC BAA-946 / MGAS10394): plsY (Q5XCK1)
- Streptococcus sanguinis (strain SK36): plsY (A3CN81)
- Streptococcus thermophilus (strain ATCC BAA-250 / LMG 18311): plsY (Q5M5A4)
- Streptococcus thermophilus (strain ATCC BAA-491 / LMD-9): plsY (Q03LM3)
- Streptococcus thermophilus (strain CNRZ 1066): plsY (Q5M0R8)
- Sulfurimonas denitrificans (strain ATCC 33889 / DSM 1251) (Thiomicrospira denitrificans (strain ATCC 33889 / DSM 1251)): plsY (Q30ST6)
- Symbiobacterium thermophilum (strain DSM 24528 / JCM 14929 / IAM 14863 / T): plsY (Q67NS8)
- Synechococcus elongatus (strain ATCC 33912 / PCC 7942 / FACHB-805) (Anacystis nidulans R2): plsY (Q31LI2)
- Synechococcus sp. (strain ATCC 27144 / PCC 6301 / SAUG 1402/1) (Anacystis nidulans): plsY (Q5N0E4)
- Synechococcus sp. (strain CC9605): plsY (Q3AHU3)
- Synechococcus sp. (strain CC9902): plsY (Q3AZD7)
- Synechococcus sp. (strain JA-2-3B'a(2-13)) (Cyanobacteria bacterium Yellowstone B-Prime): plsY (Q2JPG8)
- Synechococcus sp. (strain JA-3-3Ab) (Cyanobacteria bacterium Yellowstone A-Prime): plsY (Q2JV01)
- Synechocystis sp. (strain ATCC 27184 / PCC 6803 / Kazusa): plsY (P73933)
- Syntrophomonas wolfei subsp. wolfei (strain DSM 2245B / Goettingen): plsY (Q0AXC2)
- Syntrophotalea carbinolica (strain DSM 2380 / NBRC 103641 / GraBd1) (Pelobacter carbinolicus): plsY (Q3A6U7)
- Thermoanaerobacter pseudethanolicus (strain ATCC 33223 / 39E) (Clostridium thermohydrosulfuricum): plsY (B0K8N4)
- Thermoanaerobacter sp. (strain X514): plsY (B0K3E3)
- Thermosipho melanesiensis (strain DSM 12029 / CIP 104789 / BI429): plsY (A6LL73)
- Thermosynechococcus vestitus (strain NIES-2133 / IAM M-273 / BP-1): plsY (P59256)
- Thermotoga maritima (strain ATCC 43589 / DSM 3109 / JCM 10099 / NBRC 100826 / MSB8): plsY1 (Q9X109), plsY2 (Q9X1F9)
- Thermotoga petrophila (strain ATCC BAA-488 / DSM 13995 / JCM 10881 / RKU-1): plsY (A5IMD8)
- Thermus thermophilus (strain ATCC 27634 / DSM 579 / HB8): plsY (Q5SJ11)
- Thermus thermophilus (strain ATCC BAA-163 / DSM 7039 / HB27): plsY (Q9ZAF3)
- Thioalkalivibrio sulfidiphilus (strain HL-EbGR7): plsY (B8GPT8)
- Thiobacillus denitrificans (strain ATCC 25259 / T1): plsY (Q3SGB5)
- Tolumonas auensis (strain DSM 9187 / NBRC 110442 / TA 4): plsY (C4LB58)
- Trichlorobacter lovleyi (strain ATCC BAA-1151 / DSM 17278 / SZ) (Geobacter lovleyi): plsY (B3E8I3)
- Trichodesmium erythraeum (strain IMS101): plsY (Q10ZX6)
- Trichormus variabilis (strain ATCC 29413 / PCC 7937) (Anabaena variabilis): plsY (Q3M918)
- Ureaplasma parvum serovar 3 (strain ATCC 27815 / 27 / NCTC 11736): plsY (B1AJ44)
- Ureaplasma parvum serovar 3 (strain ATCC 700970): plsY (Q9PQ85)
- Ureaplasma urealyticum serovar 10 (strain ATCC 33699 / Western): plsY (B5ZBQ1)
- Vibrio atlanticus (strain LGP32) (Vibrio splendidus (strain Mel32)): plsY (B7VIV7)
- Vibrio campbellii (strain ATCC BAA-1116): plsY (A7MWQ0)
- Vibrio cholerae serotype O1 (strain ATCC 39315 / El Tor Inaba N16961): plsY (Q9KUJ7)
- Vibrio cholerae serotype O1 (strain ATCC 39541 / Classical Ogawa 395 / O395): plsY (A5F9D1)
- Vibrio cholerae serotype O1 (strain M66-2): plsY (C3LS13)
- Vibrio parahaemolyticus serotype O3:K6 (strain RIMD 2210633): plsY (Q87SL3)
- Vibrio vulnificus (strain CMCP6): plsY (P59257)
- Vibrio vulnificus (strain YJ016): plsY (Q7MNZ7)
- Wolbachia pipientis subsp. Culex pipiens (strain wPip): plsY (B3CMU6)
- Wolbachia pipientis wMel: plsY (Q73GB4)
- Wolbachia sp. subsp. Brugia malayi (strain TRS): plsY (Q5GSL3)
- Wolinella succinogenes (strain ATCC 29543 / DSM 1740 / CCUG 13145 / JCM 31913 / LMG 7466 / NCTC 11488 / FDC 602W) (Vibrio succinogenes): plsY (Q7MAV0)
- Yersinia enterocolitica serotype O:8 / biotype 1B (strain NCTC 13174 / 8081): plsY (A1JQW7)
- Yersinia pestis: plsY (Q8ZI67)
- Yersinia pestis (strain Pestoides F): plsY (A4THT2)
- Yersinia pestis bv. Antiqua (strain Antiqua): plsY (Q1C367)
- Yersinia pestis bv. Antiqua (strain Nepal516): plsY (Q1CME1)
- Yersinia pseudotuberculosis serotype I (strain IP32953): plsY (Q665U6)
- Yersinia pseudotuberculosis serotype IB (strain PB1/+): plsY (B2K2I2)
- Yersinia pseudotuberculosis serotype O:1b (strain IP 31758): plsY (A7FE72)
- Yersinia pseudotuberculosis serotype O:3 (strain YPIII): plsY (B1JM19)
- Zymomonas mobilis subsp. mobilis (strain ATCC 31821 / ZM4 / CP4): plsY (Q5NN91)
